Ligand: [18F]fluoroethylflumazenil
Type: synthetic organic

Targets:
1. GABAA receptor α1 subunit [GABRA1] (allosteric modulator, non-selective; human)
2. GABAA receptor α2 subunit [GABRA2] (allosteric modulator, non-selective; human)
3. GABAA receptor α3 subunit [GABRA3] (allosteric modulator, non-selective; human)
4. GABAA receptor α4 subunit [GABRA4] (allosteric modulator, non-selective; human)
5. GABAA receptor α5 subunit [GABRA5] (allosteric modulator, non-selective; human)
6. GABAA receptor α6 subunit [GABRA6] (allosteric modulator, non-selective; human)